Reaction: Amino acid + (5-L-Glutamyl)-peptide <-> CO2 + Peptide + 5-L-Glutamyl amino acid (SABIO-RK)